POLB-Dependent Long Patch Base Excision Repair

Organism: Homo sapiens
Source: Reactome R-HSA-110362

Parent pathway: Resolution of AP sites via the multiple-nucleotide patch replacement pathway

During POLB-dependent long patch base excision repair (BER), PARP1 and/or PARP2 is recruited to the BER site along with flap endonuclease FEN1. PARP1 and/or PARP2 and FEN1 facilitate POLB-mediated strand displacement synthesis which involves incorporation of 2-10 nucleotides at the 3' end of the APEX1-created single strand break (SSB). After the DNA strand displacement synthesis is completed and the displaced strand is cleaved, POLB recruits DNA ligase I (LIG1) to ligate the SSB (Klungland and Lindahl 1997, Dimitriadis et al. 1998, Prasad et al. 2001, Lavrik et al. 2001, Tomkinson et al. 2001, Ranalli et al. 2002, Cistulli et al. 2004, Liu et al. 2005).
Evidence (PubMed): 11440997, 12200445, 9214649, 11340072, 15561706, 9685411, 15135726, 11554294

Steps, following the curated links (steps without a link are placed after those that make their inputs):

Reaction 1: PARP1,PARP2 dimers and FEN1 bind POLB and displace APEX1 from damaged AP site
Homodimers and/or heterodimers of PARP1 and PARP2 bind single strand DNA (ssDNA) ends along with FEN1 (flap endonuclease), forming a ternary complex with POLB (DNA polymerase beta) and simultaneously displacing APEX1 (Prasad et al. 2001, Lavrik et al. 2001, Cistulli et al. 2004). While PARP2 is much less catalytically active than PARP1 in DNA damage-induced poly(ADP-ribosyl) (PAR) synthesis (Shieh et al. 1998, Ame et al. 1999, Fisher et al. 2007), the functional redundancy between PARP1 and PARP2 is probably important. Knockout of both PARP1 and PARP2 homologs is embryonic lethal in mice, while knockout of individual PARPs is not (Menissier de Murcia et al. 2003).
Reaction: FEN1 + POLB:APEX1:SSB(3'dNMP-displaced 5'ddRP)-dsDNA + PARP1,PARP2 dimers => APEX1 + PARP1,PARP2:FEN1:POLB:SSB(3'dNMP-displaced 5'ddRP)-dsDNA
Location: nucleoplasm
Activated by: PARG
Where:
  POLB:APEX1:SSB(3'dNMP-displaced 5'ddRP)-dsDNA = complex of POLB, APEX1, SSB(3'dNMP-displaced 5'ddRP)-dsDNA
  PARP1,PARP2 dimers = complex of 2 PARP1,PARP2
  PARP1,PARP2 = any of PARP1, PARP2
  PARP1,PARP2:FEN1:POLB:SSB(3'dNMP-displaced 5'ddRP)-dsDNA = complex of FEN1, POLB, PARP1,PARP2 dimers, SSB(3'dNMP-displaced 5'ddRP)-dsDNA
Evidence (PubMed): 11440997, 9804757, 12727891, 11340072, 17548475, 15135726, 10364231
Follows, from another pathway: POLB incorporates the first 3' dNMP and displaces 5'ddRP at SSB site (in Resolution of AP sites via the multiple-nucleotide patch replacement pathway)
Followed by: step 2

Reaction 2: POLB-mediated DNA strand displacement synthesis
DNA polymerase beta (POLB) catalyzes DNA strand displacement synthesis. In this process, 2-10 nucleotides (dNMPs) are incorporated at the 3' end of the single strand break (SSB). Simultaneously, the other broken DNA strand, which contains a 5' oxidatively-damaged AP dideoxyribose phosphate residue (5'ddRP), is displaced as a flap structure. POLB-mediated DNA strand displacement synthesis is facilitated by PARP1 and/or PARP2 dimers, which bind the single strand DNA (ssDNA) ends and FEN1 (flap endonuclease) (Klungland and Lindahl 1997, Prasad et al. 2001, Lavrik et al. 2001, Liu et al. 2005).
Reaction: PARP1,PARP2:FEN1:POLB:SSB(3'dNMP-displaced 5'ddRP)-dsDNA + 10 dNTP => 10 PPi + PARP1,PARP2:FEN1:POLB:SSB(3'poly-dNMP-displaced 5'ddRP-FLAP)-dsDNA
Location: nucleoplasm
Enzyme or catalyst: PARP1,PARP2:FEN1:POLB:SSB(3'dNMP-displaced 5'ddRP)-dsDNA, DNA-directed DNA polymerase activity (active unit: POLB) (EC 2.7.7.7)
Where:
  dNTP = 2'-deoxyribonucleoside triphosphate
  PARP1,PARP2:FEN1:POLB:SSB(3'poly-dNMP-displaced 5'ddRP-FLAP)-dsDNA = complex of FEN1, POLB, PARP1,PARP2 dimers, SSB(3'poly-dNMP-displaced 5'ddRP-FLAP)-dsDNA
Evidence (PubMed): 11440997, 11340072, 9214649, 15561706
Followed by: step 3

Reaction 3: PARP1,PARP2 dimers bound to FEN1 and POLB autoPARylate
PARP1 or PARP2 homodimers or heterodimers, bound to single strand DNA (ssDNA), POLB and FEN1 at the single strand break (SSB), undergo progressive auto-PARylation causing PARP1/PARP2 to become poly(ADP-ribosyl)ated (Satoh et al. 1994, Prasad et al. 2001).
Reaction: PARP1,PARP2:FEN1:POLB:SSB(3'poly-dNMP-displaced 5'ddRP-FLAP)-dsDNA + NAD => NAM + PAR-PARP1,PAR-PARP2:FEN1:POLB:SSB(3'poly-dNMP-displaced 5'ddRP-FLAP)-dsDNA
Location: nucleoplasm
Enzyme or catalyst: PARP1,PARP2:FEN1:POLB:SSB(3'poly-dNMP-displaced 5'ddRP-FLAP)-dsDNA, NAD+ poly-ADP-ribosyltransferase activity (active unit: PARP1,PARP2 dimers) (EC 2.4.2.30)
Where:
  NAM = nicotinamide
  PAR-PARP1,PAR-PARP2:FEN1:POLB:SSB(3'poly-dNMP-displaced 5'ddRP-FLAP)-dsDNA = complex of FEN1, POLB, PAR-PARP1,PAR-PARP2 dimers, SSB(3'poly-dNMP-displaced 5'ddRP-FLAP)-dsDNA
  PAR-PARP1,PAR-PARP2 dimers = complex of 2 PAR-PARP1,PAR-PARP2
  PAR-PARP1,PAR-PARP2 = any of PAR-PARP1, PAR-PARP2
  PAR-PARP1: with L-glutamyl-5-poly(ADP-ribose)
  PAR-PARP2: with L-glutamyl-5-poly(ADP-ribose)
Evidence (PubMed): 11440997, 8003475
Followed by: step 4

Reaction 4: PAR-PARP1,PAR-PARP2 dissociate from FEN1 and POLB
Auto-PARylated (poly(ADP-ribosylated)) PARP1 or PARP2 homodimers and heterodimers dissociate from DNA at single strand breaks (SSBs). The dissociation of PARP1 and/or PARP2 is necessary for completion of the long patch base excision repair (BER). In the presence of PARP inhibitors, PARP1 and/or PARP2 cannot auto-PARylate and remain bound to SSBs. This leads to persistence of SSBs, and generation of double strand breaks (DSBs) during DNA replication (Creissen and Shall 1982, Sukhanova et al. 2004, Sukhanova et al. 2005, Pachkowski et al. 2009, Heacock et al. 2010, Strom et al. 2011).
Reaction: PAR-PARP1,PAR-PARP2:FEN1:POLB:SSB(3'poly-dNMP-displaced 5'ddRP-FLAP)-dsDNA => PAR-PARP1,PAR-PARP2 dimers + FEN1:POLB:SSB(3'poly-dNMP-displaced 5'ddRP-FLAP)-dsDNA
Location: nucleoplasm
Where:
  FEN1:POLB:SSB(3'poly-dNMP-displaced 5'ddRP-FLAP)-dsDNA = complex of FEN1, POLB, SSB(3'poly-dNMP-displaced 5'ddRP-FLAP)-dsDNA
Evidence (PubMed): 6278323, 15731342, 19778542, 20573551, 21183466, 15193131
Followed by: step 9, step 5

Reaction 5: FEN1 bound to POLB cleaves displaced DNA strand (flap)
POLB-bound FEN1 (flap endonuclease) cleaves the displaced DNA strand (flap structure), which contains the damaged AP residue that could not be excised by POLB (DNA polymerase beta) (Klungland and Lindahl 1997, Prasad et al. 2001, Liu et al. 2005).
Reaction: FEN1:POLB:SSB(3'poly-dNMP-displaced 5'ddRP-FLAP)-dsDNA => FEN1 + 5'ddRP-FLAP-ssDNA + POLB:SSB(3'poly-dNMP)-dsDNA
Location: nucleoplasm
Enzyme or catalyst: FEN1:POLB:SSB(3'poly-dNMP-displaced 5'ddRP-FLAP)-dsDNA, 5'-flap endonuclease activity (active unit: FEN1)
Where:
  POLB:SSB(3'poly-dNMP)-dsDNA = complex of POLB, SSB(3'poly-dNMP)-dsDNA
Evidence (PubMed): 11440997, 9214649, 15561706
Followed by: step 6

Reaction 6: LIG1 binds POLB at long-patch BER site
DNA ligase I (LIG1) binds DNA polymerase beta (POLB) at the long-patch base excision repair (BER) site. LIG1 and POLB interact through their N-terminal domains (Prasad et al. 1996, Dimitriadis et al. 1998, Tomkinson et al. 2001, Ranalli et al. 2002, Balakrishnan et al. 2009).
Reaction: LIG1 + POLB:SSB(3'poly-dNMP)-dsDNA => LIG1:POLB:SSB(3'poly-dNMP)-dsDNA
Location: nucleoplasm
Where:
  LIG1:POLB:SSB(3'poly-dNMP)-dsDNA = complex of LIG1, POLB:SSB(3'poly-dNMP)-dsDNA
Evidence (PubMed): 12200445, 9685411, 8663274, 11554294, 19329425
Followed by: step 7

Reaction 7: LIG1 bound to POLB ligates SSB
LIG1 (DNA ligase I), recruited to the long-patch base excision repair site through its interaction with POLB, ligates the 3' end of the single strand break (SSB), containing the newly synthesized multiple nucleotide repair patch, with the FEN1-processed 5' end of the SSB, thus completing the base excision repair (Prigent et al. 1994, Tomkinson et al. 2001, Ranalli et al. 2002, Balakrishnan et al. 2009).
Reaction: LIG1:POLB:SSB(3'poly-dNMP)-dsDNA => LIG1:POLB:dsDNA
Location: nucleoplasm
Enzyme or catalyst: LIG1:POLB:SSB(3'poly-dNMP)-dsDNA, DNA ligase activity (active unit: LIG1) (EC 6.5.1)
Where:
  LIG1:POLB:dsDNA = complex of POLB, LIG1, Double Strand DNA
Evidence (PubMed): 12200445, 8264597, 11554294, 19329425
Followed by: step 8

Reaction 8: LIG1 and POLB dissociate from repaired dsDNA
After the POLB-dependent long patch base excision (BER) is completed, POLB and LIG1 dissociate from repaired DNA (Ranalli et al. 2002).
Reaction: LIG1:POLB:dsDNA => POLB + LIG1 + Double Strand DNA
Location: nucleoplasm
Evidence (PubMed): 12200445

Reaction 9: PARG dePARylates PARP1,PARP2
PARG acts as a poly(ADP-ribosyl)glycohydrolase (PAR glycohydrolase) that reverses auto(ADP-ribosyl)ation of PARP1 and/or PARP2 (Kim et al. 2004). PARG activity is required for the turnover of PARP1 and/or PARP2, which allows for the rapid completion of the single strand break (SSB) repair (Fisher et al. 2007). PARG may be recruited to DNA damage site through PCNA binding (Mortusewicz et al. 2011).
Reaction: PAR-PARP1,PAR-PARP2 dimers + H2O => PARP1,PARP2 dimers + ADP-D-ribose
Location: nucleoplasm
Enzyme or catalyst: PARG, poly(ADP-ribose) glycohydrolase activity (EC 3.2.1.143)
Evidence (PubMed): 21398629, 17548475, 15607977

Reaction 10: ADPRHL2 hydrolyses poly(ADP-ribose)
Important cellular processes such as DNA repair, cellular differentiation, and carcinogenesis are regulated by poly(ADP-ribosyl)ation. Previously, only the nuclear protein poly(ADP-ribose) glycohydrolase (PARG) has been identified to hydrolyse poly(ADP-ribose). Poly(ADP-ribose) glycohydrolase ARH3 (ADPRHL2) is a mitochondrial matrix protein (Niere et al. 2008) structurally unrelated to PARG but possessing PARG activity (Oka et al. 2006). ADPRHL2 is able to hydrolyse poly(ADP-ribose) in mitochondria (Niere et al. 2012).
Reaction: H2O + poly(ADP-ribose) => poly(ADP-ribose) + ADP-ribose
Location: mitochondrial matrix
Enzyme or catalyst: Poly (ADPRS), poly(ADP-ribose) glycohydrolase activity (EC 3.2.1.143)
Where:
  ADP-ribose = ADP-D-ribose(2-)
Evidence (PubMed): 16278211, 22433848, 17991898

Genes (8): ADPRS, APEX1, FEN1, LIG1, PARG, PARP1, PARP2, POLB